Organism: Homo sapiens
Category: Metabolite Pathway / Metabolic

## Description
Calcium gluconate is a drug that is not metabolized by the human body as determined by current research and biotransformer analysis. Calcium gluconate passes through the liver and is then excreted from the body mainly through the kidney.

## Proteins
Solute carrier organic anion transporter family member 1B1 (SLCO1B1, Q9Y6L6)

## Compounds and other labels in the diagram
Calcium; Liver

## References
PMID 29126136, PMID 10358072, PMID 10601278, PMID 10644574

Pathway: Calcium gluconate Drug Metabolism (SMP0130616, PW132284)